Pathway: pyridoxine 5'-phosphate biosynthesis
Organism: Thioalkalivibrio sulfidiphilus (strain HL-EbGR7)

Class: Cofactor biosynthesis

Sub-pathway: pyridoxine 5'-phosphate from D-erythrose 4-phosphate
Step 4 of 5: 4-hydroxythreonine-4-phosphate dehydrogenase, gene pdxA (Tgr7_2716), UniProt B8GMX6, EC 1.1.1.262
  4-(phosphooxy)-L-threonine + NAD(+) = 3-amino-2-oxopropyl phosphate + CO2 + NADH [RHEA:32275]
  Cofactors: Zn(2+), Mg(2+), Co(2+)
  Location: Cytoplasm
  Function: Catalyzes the NAD(P)-dependent oxidation of 4-(phosphooxy)-L-threonine (HTP) into 2-amino-3-oxo-4-(phosphooxy)butyric acid which spontaneously decarboxylates to form 3-amino-2-oxopropyl phosphate (AHAP).
  Evidence for the pathway: by sequence model
Step 5 of 5: Pyridoxine 5'-phosphate synthase, gene pdxJ (Tgr7_1095), UniProt B8GPL4, EC 2.6.99.2
  3-amino-2-oxopropyl phosphate + 1-deoxy-D-xylulose 5-phosphate = pyridoxine 5'-phosphate + phosphate + 2 H2O + H(+) [RHEA:15265]
  Location: Cytoplasm
  Evidence for the pathway: by sequence model
